Regulator: BMS-265246
Type: chemical
Organism: Homo sapiens
Identifier: CID:5329775

Targets:
1. BMS-265246 (chemical) down-regulates CDK1 by chemical inhibition. Other
2. BMS-265246 (chemical) down-regulates CDK2 by chemical inhibition. Other